Organism: Listeria welshimeri serovar 6b (strain ATCC 35897 / DSM 20650 / CCUG 15529 / CIP 8149 / NCTC 11857 / SLCC 5334 / V8)

Sub-pathway: glycine from L-serine
Step 1 of 1: Serine hydroxymethyltransferase, gene glyA (lwe2488), UniProt A0ALM4, EC 2.1.2.1
  (6R)-5,10-methylene-5,6,7,8-tetrahydrofolate + glycine + H2O = (6S)-5,6,7,8-tetrahydrofolate + L-serine [RHEA:15481]
  Cofactors: pyridoxal 5'-phosphate
  Location: Cytoplasm
  Function: Catalyzes the reversible interconversion of serine and glycine with tetrahydrofolate (THF) serving as the one-carbon carrier. This reaction serves as the major source of one-carbon groups required for the biosynthesis of purines, thymidylate, methionine, and other important biomolecules. Also exhibits THF-independent aldolase activity toward beta-hydroxyamino acids, producing glycine and aldehydes, via a retro-aldol mechanism.
  Evidence for the pathway: by sequence model

Pathway: glycine biosynthesis (amino-acid biosynthesis) in Listeria welshimeri serovar 6b (strain ATCC 35897 / DSM 20650 / CCUG 15529 / CIP 8149 / NCTC 11857 / SLCC 5334 / V8).
